# Levallorphan tartrate (JP18)
KEGG drug D02238
Also called: Lorfan (TN)

Properties
  Formula: C19H25NO. C4H6O6
  Exact mass: 433.2101
  Mol weight: 433.49

Efficacy
  Narcotic antagonist, Respiratory stimulant, Opioid receptor agonist/antagonist

Targets
  OPRM1
  OPRK1
  OPRD1

Pathways of the targets
  Neuroactive ligand-receptor interaction (hsa04080)

Classification
  Therapeutic category of drugs in Japan > 2  Agents affecting individual organs > 22  Respiratory organ agents > 221  Respiratory stimulants > 2213  Dimorpholamines
  Target-based classification of drugs > G Protein-coupled receptors > Rhodopsin family > Opioid > OPRM1
  Target-based classification of drugs > G Protein-coupled receptors > Rhodopsin family > Opioid > OPRK1
  Target-based classification of drugs > G Protein-coupled receptors > Rhodopsin family > Opioid > OPRD1
  Drugs listed in the Japanese Pharmacopoeia > Chemicals

Comment
  Morphinan derivative
  Therapeutic category: 2213
  Product: D02238<JP>
  Product (mixture): D03855<JP>

Cross-references
  CAS: 71-82-9
  PubChem: 7849297
  LigandBox: D02238
  NIKKAJI: J252.875D
